MNXR154547: Dipeptide transport via ABC system ala-thr

Reaction: Ala-L-Thr-L (MNXM1092536) [side 1] + H(+) (MNXM1) [side 1] + ADP (MNXM40333) [side 1] + phosphate (MNXM9) [side 1] = Ala-L-Thr-L (MNXM1092536) [side 2] + ATP (MNXM3) [side 1] + H2O (WATER) [side 1]
Mass and charge balanced. Transport between compartments.
Compounds:
- Ala-L-Thr-L (MNXM1092536; biggM:ala_L_thr__L)
- H(+) (MNXM1; mnx:PROTON), H, charge 1, SMILES [H+]
- ADP (MNXM40333; chebi:456216), C10H12N5O10P2, charge -3, SMILES NC1=NC=NC2=C1N=CN2[C@@H]1O[C@H](COP(=O)([O-])OP(=O)([O-])[O-])[C@@H](O)[C@H]1O
- phosphate (MNXM9; chebi:43474), HO4P, charge -2, SMILES [H]OP(=O)([O-])[O-]
- ATP (MNXM3; chebi:30616), C10H12N5O13P3, charge -4, SMILES NC1=NC=NC2=C1N=CN2[C@@H]1O[C@H](COP(=O)([O-])OP(=O)([O-])OP(=O)([O-])[O-])[C@@H](O)[C@H]1O
- H2O (WATER; mnx:WATER), H2O, charge 0, SMILES [H]O[H]

The same reaction in each source database:
- BiGG ALATHRtr (Dipeptide transport via ABC system ala-thr): ADP C10H12N5O10P2 [cytosol] + H+ [cytosol] + Phosphate [cytosol] + Ala-L-Thr-L [cytosol] = ATP C10H12N5O13P3 [cytosol] + H2O H2O [cytosol] + Ala-L-Thr-L [extracellular]
